Curated chemical-gene interactions, Comparative Toxicogenomics Database
Organism: Homo sapiens

The compound results in increased expression of mRNA:
- FOS (PMID 12730611)
- INS (PMID 15642492)

The compound results in decreased expression of mRNA:
- ACE2 (PMID 32808185)

The compound results in decreased secretion of protein modified form:
- AVP (PMID 5029389)

The compound results in decreased expression of protein:
- INS (PMID 15642492)

Interactions in context:
- [KCNJ11 mutant form co-treated with ABCC8 mutant form] results in decreased susceptibility to the compound (PMID 22209866)
- the compound inhibits the reaction [Glucose results in decreased secretion of INS protein] (PMID 15642492)

Compound: Chlorpropamide (MeSH D002747)
